Thymine (cpd00151) in ModelSEED biochemistry

formula C5H6N2O2, charge 0, mass 126.0; SMILES Cc1c[nH]c(=O)[nH]c1=O; InChIKey RWQNBRDOKXIBIV-UHFFFAOYSA-N

Synonyms: 2,4-dihydroxy-5-methylpyrimidine; 5-Methyluracil; 5-methyl-2,4(1H,3H)-pyrimidinedione; 5-methylpyrimidine-2,4(1H,3H)-dione; 5-methyluracil; Thy; Thymin

KEGG C00178; MetaCyc THYMINE; ChEBI 17821; BiGG thym

Formed in:
- H2O + H+ + 5-Methylcytosine => NH3 + Thymine (rxn01025, EC 3.5.4.1)
- NAD + Dihydrothymine <=> NADH + H+ + Thymine (rxn01027, EC 1.3.1.1)
- NADP + Dihydrothymine <=> NADPH + H+ + Thymine (rxn01028, EC 1.3.1.2)
- Phosphate + Thymidine <=> Thymine + deoxyribose-1-phosphate (rxn01146, EC 2.4.2.2, 2.4.2.4)
- H+ [outside] + Thymine [outside] <=> H+ [inside] + Thymine [inside] (rxn05659)
- Thymidine + Base <=> Thymine + 2-Deoxy-D-ribosyl-base (rxn06247, EC 2.4.2.6)
- H+ [outside] + Thymine [inside] <=> H+ [inside] + Thymine [outside] (rxn09308)
- Thymine [inside] <=> Thymine [outside] (rxn09309)
- Phosphate + Deoxyuridine <=> Thymine + deoxyribose-1-phosphate (rxn11089)
- Phosphate + Thymidine => Thymine + Ribose 1-phosphate (rxn11260)
- H2O + DNA-with-mismatch <=> Thymine + DNA-containing-abasic-Sites (rxn21351, EC 3.2.2.29)
- Phosphate + Thymidine <=> Thymine + DEOXY-RIBOSE-1P (rxn27328, EC 2.4.2.4)
- Thymidine + Base <=> Thymine + Deoxynucleoside (rxn39363)
- H2O + DNA-with-mismatch <=> Thymine + DNA-containing-a-Apyrimidinic-Sites (rxn45852, EC 3.2.2.29)
- H2O + dTMP => Thymine + deoxyribose-5-phosphate (rxn53353)
Consumed in:
- O2 + 2-Oxoglutarate + Thymine => CO2 + Succinate + 5-Hydroxymethyluracil (rxn01026, EC 1.14.11.6)
- H2O + Thymine + A <=> AH2 + 5-Methylbarbiturate (rxn05999, EC 1.17.99.4)
- O2 + Thymine + FMNH2 => FMN + (Z)-2-Methylureidoacrylate peracid (rxn16777, EC 1.14.99.46)
- H2O + Thymine + Acceptor <=> H+ + 5-Methylbarbiturate + Donor-H2 (rxn25053, EC 1.17.99.4)
- Thymine + PD01352 <=> CPLX0-8058 (rxn28753)
- H2O + Thymine + Sulfur-Acceptors <=> 2 H+ + 5-Methylbarbiturate + Donor-H2 (rxn48837)
- NADH + O2 + Thymine + FMNH2 => H2O + NAD + FMN + (Z)-2-methylureidoacrylate (rxn50013)
- Thymine + FMN-N(5)-peroxide <=> H+ + (Z)-2-methylureidoacrylate + FMN-N(5)-oxide (rxn55244)
- Thymine + Deoxyinosine <=> Thymidine + HYXN (rxn58456)